SARS-CoV-2 infection leading to pyroptosis
Adverse outcome pathway 407, AOP-Wiki. Short name: SARS-CoV2 to pyroptosis

Events in order:
1. Molecular initiating event: Binding to ACE2 [molecular level]
2. Key event: SARS-CoV-2 cell entry [cellular level]
3. Key event: Increased SARS-CoV-2 production [cellular level]
4. Key event: Diminished protective oxidative stress response [cellular level]
5. Key event: NLRP3 inflammasome activity, increased [molecular level]
6. Adverse outcome: Pyroptosis [cellular level]

Evidence for chemical initiation (Binding to ACE2):
Receptor recognition is an essential determinant of molecular level in this AOP. ACE2 was reported as an entry receptor for SARS-CoV-2. The viral entry process is mediated by the envelope-embedded surface-located spike (S) glycoprotein. Jun Lan and Walls, A.C et al (Nature 581, 215–220; Cell 180, 281–292) demonstrated a critical initial step of infection at the molecular level from the interaction of ACE2 and S protein. ACE2 has shown that receptor binding affinity to S protein is nM range. To elucidate the interaction between the SARS-CoV-2 RBD and ACE2 at a higher resolution, they also determined the structure of the SARS-CoV-2 RBD–ACE2 complex using X-ray crystallography. The expression and distribution of the ACE2 in human body may indicate the potential infection of SARS-CoV-2. Through the developed single-cell RNA sequencing (scRNA-Seq) technique and single-cell transcriptomes based on the public database, researchers analyzed the ACE2 RNA expression profile at single-cell resolution. High ACE2 expression was identified in type II alveolar cells (Zou, X. et al. Front. Med.2020)
SARS-CoV-2 belongs to the Coronaviridae family, which includes evolutionary related enveloped (+) strand RNA viruses of vertebrates, such as seasonal common coronaviruses, SARS-CoV and CoV-NL63, SARS-CoV (Kim Young Jun et al)
Human viruses strains | Genus | Major cell receptor | First report | Animal reservoir | Intermediate host | Pathology | Diagnostic test | Evidence
HCoV-NL63 | Alphacoronavirus | ACE2 | 2004 | Bat | Unknown | Mild respiratory tract illness | RT-PCR, IF, ELISA, WB | Strong
SARS-CoV | Betacoronavirus | ACE2 | 2003 | Bat | Pangolin | Severe acute respiratory syndrome | RT-PCR, IF, ELISA, WB | Strong
SARS-CoV-2 | Betacoronavirus | ACE2 | 2020 | Bat | Pangolin | Severe acute respiratory syndrome | RT-PCR, IF, ELISA, WB | Strong